Pyridoxine 5'-phosphate biosynthesis in Wolbachia pipientis wMel

Class: Cofactor biosynthesis

Sub-pathway: pyridoxine 5'-phosphate from D-erythrose 4-phosphate
Step 5 of 5: Pyridoxine 5'-phosphate synthase, gene pdxJ (WD_0064), UniProt Q3V8B3, EC 2.6.99.2
  3-amino-2-oxopropyl phosphate + 1-deoxy-D-xylulose 5-phosphate = pyridoxine 5'-phosphate + phosphate + 2 H2O + H(+) [RHEA:15265]
  Location: Cytoplasm
  Evidence for the pathway: by sequence model
